High-throughput translational profiling with riboPLATE-seq
High-throughput translational profiling with riboPLATE-seq. Jordan B. Metz, et al. Sci Rep. 2022;12:5718. PMC8983706, F1

Overviews of the protocol and experimental design of the study performed. (a) Schematic diagram of the riboPLATE-seq protocol, from lysis in a multi-well plate to pooled library preparation. The right-hand side mirrors the original PLATE-seq protocol. In this workflow, an oligo(dT)-grafted plate captures polyadenylated RNA that can be reverse-transcribed with barcoded adapters, generating a plate of cDNA that may be pooled for library construction. The left side incorporates a pan-ribosome IP before PLATE-seq pooling and library preparation, generating instead a pooled library of ribosome-associated RNA. (b) Simplified structure of the signaling pathways under study and the specific protein targets considered. The PI3K/AKT/mTOR signaling axis at left converges with the MAPK/ERK pathway at right on eIF4E, early in the process of ribosome assembly (green box). The figure also outlines the inhibitors used in this study and their specific targets within these pathways. NVP-BKM120 is a PI3K inhibitor (orange), both AZD8055 and PP242 are mTOR inhibitors (blue and purple, respectively), MNK-i1 is a MNK1 inhibitor (green), and 4EGi-1 is a direct eIF4E inhibitor (black).

Automatic matches of the figure's words to Homo sapiens gene names (unchecked): MTOR, TSC2, TSC1, EIF4E, RPS6
